Increase, Endoplasmic reticulum stress
Key event 1815, AOP-Wiki

Level of organisation: Cellular
Upstream events: Increase, Mitochondrial dysfunction; Altered gene expression, NRF2 dependent antioxidant pathway; Increase, Hepatocellular lipotoxicity; Increase, Protein oxidation
Downstream events: Apoptotic cell death; Increase, Apoptosis; Increase, Cell injury/death; Activation, caspases

Part of:
- Immune mediated hepatitis (AOP 362, as key event)
- Kidney failure induced by inhibition of mitochondrial electron transfer chain through apoptosis, inflammation and oxidative stress pathways (AOP 447, as key event)
- Increased 11β-Hydroxysteroid dehydrogenase type 1 activity leading to MASLD progression via insulin resistance-associated endoplasmic reticulum stress (AOP 626, as key event)
- Increased 11β-Hydroxysteroid dehydrogenase type 1 activity leading to MASLD progression via lipogenesis-associated endoplasmic reticulum stress (AOP 629, as key event)
- ROS formation leading to growth inhibition modulated by the Keap1–Nrf2 antioxidant response (AOP 647, as key event)